Scheme of miRNA processing pathway
Recent Advance in Biosensors for microRNAs Detection in Cancer. Silvia Catuogno, et al. Cancers (Basel). 2011 Jun;3(2):1877-1898. PMC3757395, F1

Possible Homo sapiens genes, matched automatically to the figure's text: SCAP, AN, DROSHA
